Reaction: GDP + 2'-fucosyllactose + H(+) = lactose + GDP-beta-L-fucose
Mass and charge balanced.
Compounds:
- GDP (MNXM1103285; chebi:58189), C10H12N5O11P2, charge -3, SMILES NC1=NC2=C(N=CN2[C@@H]2O[C@H](COP(=O)([O-])OP(=O)([O-])[O-])[C@@H](O)[C@H]2O)C(=O)N1
- 2'-fucosyllactose (MNXM1560085; metacycM:CPD-26508), C18H32O15, charge 0, SMILES C[C@@H]1O[C@H](O[C@H]2[C@H](O[C@H]3[C@H](O)[C@@H](O)C(O)O[C@@H]3CO)O[C@H](CO)[C@H](O)[C@@H]2O)[C@@H](O)[C@H](O)[C@@H]1O
- H(+) (MNXM1; mnx:PROTON), H, charge 1, SMILES [H+]
- lactose (MNXM1104432; chebi:17716), C12H22O11, charge 0, SMILES OC[C@H]1O[C@@H](O[C@H]2[C@H](O)[C@@H](O)C(O)O[C@@H]2CO)[C@H](O)[C@@H](O)[C@H]1O
- GDP-beta-L-fucose (MNXM1364176; chebi:57273), C16H23N5O15P2, charge -2, SMILES C[C@@H]1O[C@H](OP(=O)([O-])OP(=O)([O-])OC[C@H]2O[C@@H](N3C=NC4=C3N=C(N)NC4=O)[C@H](O)[C@@H]2O)[C@@H](O)[C@H](O)[C@@H]1O

The same reaction in each source database:
- MetaCyc: GDP-beta-L-fucose + lactose => 2'-fucosyllactose + GDP + H+

Names: type 2 galactoside alpha-(1,2)-fucosyltransferase
EC numbers: 2.4.1.344 (type 2 galactoside alpha-(1,2)-fucosyltransferase)
Source identifiers: MetaCyc RXN-23979
MetaNetX MNXR200443
